Curated chemical-gene interactions, Comparative Toxicogenomics Database
Organism: Rana temporaria

Effects on cell and tissue processes:
- the compound inhibits the reaction [Sodium Chloride deficiency promotes the reaction [Chlorides results in increased potassium ion export across plasma membrane]], in Erythrocytes, Cells, Cultured (PMID 19936761)
- the compound inhibits the reaction [Chlorides results in increased potassium ion import across plasma membrane], in Erythrocytes, Cells, Cultured (PMID 19936761)
- the compound inhibits the reaction [[Sodium Chloride deficiency co-treated with Ouabain] promotes the reaction [Chlorides results in increased potassium ion import across plasma membrane]], in Erythrocytes, Cells, Cultured (PMID 19936761)

Compound: Okadaic Acid (MeSH D019319)
